Reactions and enzymes of one metabolic pathway
1. L-aspartate + O2 = iminosuccinate + H2O2
   enzyme: L-aspartate oxidase (EC 1.4.3.16) [Escherichia coli K-12 nadB; Arabidopsis thaliana AO; Bacillus subtilis subsp. subtilis str. 168 nadB]
   note: iminoaspartate can either be hydrolysed (see R00357) or can be used by ec 2.5.1.72 (see R04292); natural substrates
   ids: KEGG R00481; MetaCyc L-ASPARTATE-OXID-RXN; BRENDA BR36878,BS441340
2. beta-nicotinate D-ribonucleotide + diphosphate + CO2 = pyridine-2,3-dicarboxylate + 5-phospho-alpha-D-ribose 1-diphosphate
   enzyme: nicotinate-nucleotide diphosphorylase (carboxylating) (EC 2.4.2.19) [Homo sapiens QPRT; Mus musculus Qprt; Saccharomyces cerevisiae S288C BNA6; Escherichia coli K-12 nadC; Arabidopsis thaliana QPT; Bacillus subtilis subsp. subtilis str. 168 nadC]
   note: natural substrates
   ids: KEGG R03348; MetaCyc QUINOPRIBOTRANS-RXN; SABIO-RK 3155; BRENDA BR47506
3. glycerone phosphate + iminosuccinate = pyridine-2,3-dicarboxylate + 2 H2O + phosphate
   enzyme: quinolinate synthase (EC 2.5.1.72) [Escherichia coli K-12 nadA; Arabidopsis thaliana QS; Bacillus subtilis subsp. subtilis str. 168 nadA]
   note: natural substrates
   ids: KEGG R04292; MetaCyc QUINOLINATE-SYNTHA-RXN; BRENDA BR48966
4. nicotinic acid mononucleotide + H2O = nicotinic acid + ribose 5-phosphate
   enzyme: NMN nucleosidase (EC 3.2.2.14);  (EC 3.2.2.M4)
   note: natural substrates, nucleotide
   ids: MetaCyc RXN-8444; BRENDA BS115941
5. H+ + nicotinate + NADPH = 3,6-dihydronicotinate + NADP+
   enzyme: no enzyme assigned
   note: natural substrates
   ids: MetaCyc RXN-13057
6. 1,2-dihydropyrimidine + 1-methylpyrrolinium = 3,6-dihydronicotine + H+
   enzyme: no enzyme assigned
   note: natural substrates
   ids: MetaCyc RXN-13059
7. (S)-nicotine + reduced [NADPH-hemoprotein reductase] + dioxygen = (S)-nornicotine + oxidized [NADPH-hemoprotein reductase] + H2O + formaldehyde
   enzyme:  (EC 1.14.14)
   note: This is a hypothetical reaction. While it has been shown that the demethylatioin of |FRAME: NICOTINE| is catalyzed by a P450 enzyme, the fate of the methyl group is not known. This reaction was drafted based on the only P450 methylase that has been characterized to date, |FRAME: EC-1.14.14.154|.; natural substrates, generic, protein
   ids: MetaCyc RXN-8248
8. 3,6-dihydronicotinate + H+ = 1,2-dihydropyrimidine + CO2
   enzyme: no enzyme assigned
   note: natural substrates
   ids: MetaCyc RXN-13058
9. 3,6-dihydronicotine + NADP+ = (S)-nicotine + NADPH + H+
   enzyme:  (EC 1.1.1)
   note: natural substrates
   ids: MetaCyc RXN-13060
Gene names in square brackets are Swiss-Prot proteins with that EC number.

Pathway: superpathway of nicotine biosynthesis (MetaCyc pathway; reactions matched in BKMS-react)